Automatic matches of the figure's words to Homo sapiens gene names (unchecked): ATP8A2, WDTC1, APRT, MFAP1, RPL11, IGKV1-6, JPT2, IL11

Caption: The lipoate ligase reaction. The reaction proceeds in two partial reactions: the formation of lipoyl-adenylate, followed by transfer of the lipoate moiety to the acceptor protein (an E2 or GcvH protein). The lipoyl-adenylate intermediate is tightly bound. The biochemically characterized ligases also use octanoate as a substrate. Attachment is to an LD of a 2-oxoacid dehydrogenase E2 protein or to a glycine cleavage system H protein.
Paper: Assembly of Lipoic Acid on Its Cognate Enzymes: an Extraordinary and Essential Biosynthetic Pathway. John E. Cronan. Microbiol Mol Biol Rev. 2016 Jun;80(2):429-450. PMC4867368, F2
Pathway figure: The lipoate ligase reaction
